STAG1 mutation
KEGG variant 10274v1, Homo sapiens
Type: Loss of function
Gene: STAG1  cohesin subunit SA-1

## Variations
mutations; OmimVar: 604358

## Networks
Chromosome cohesion and segregation (nt06512)

## Diseases
Autosomal dominant intellectual developmental disorder (H00773)

## References
Lehalle D et al. STAG1 mutations cause a novel cohesinopathy characterised by unspecific syndromic intellectual disability. J Med Genet 54:479-488 (2017) doi:10.1136/jmedgenet-2016-104468
